Organism: Pseudomonas aeruginosa PAO1
Location: Cytoplasmic
General function: metabolic process
Specific function: transferase activity, catalytic activity

Protein: probable acyl transferase (PA0214); also called mdcH